Proposed model of extracellular ATP signaling pathway to the defense-related transcriptome
Extracellular ATP Shapes a Defense-Related Transcriptome Both Independently and along with Other Defense Signaling Pathways. Jeremy B. Jewell, et al. Plant Physiol. 2019 Mar;179(3):1144-1158. PMC6393801, F10

Proposed model of extracellular ATP signaling pathway to the defense-related transcriptome. Once extracellular ATP binds to the P2K1 receptor on the plasma membrane, which induces the autophosphorylation of the receptor and transphosphorylation of downstream targets (), the activated P2K1 receptor results in transcriptional reprogramming of 542 genes. More than half of the ATP-responsive genes required signaling by one or more of the pathways through EIN2, NPR1, and COI1, for example, 154 genes in the COI1-dependent pathway, 21 genes in the NPR1-dependent pathway, six genes in the EIN2-dependent pathway, and 129 genes in the codependent signaling pathway. The other half of the ATP-responsive genes (233 genes) are independent of COI1/NPR1/EIN2-mediated pathways, the putative ATP-specific pathway. Many of the ATP-responsive genes are regulated under the participation of MYC and CAMTA transcription factors. KD, Kinase domain; Lec, lectin domain; tm, transmembrane domain.

Possible Homo sapiens genes, matched automatically to the figure's text: NPR1
